N5-methyltetrahydropteroyltriglutamate-homocysteine methyltransferase (MET6, UniProt P05694)

Organism: Saccharomyces cerevisiae S288C
EC: 2.1.1.14

Function:
Catalyzes the transfer of a methyl group from 5-methyltetrahydrofolate to homocysteine resulting in methionine formation.

Reactions catalysed:
Homocysteine + 5-Methyltetrahydropteroyltri-L-glutamate => L-Methionine + Tetrahydropteroyltri-L-glutamate
Selenohomocysteine + 5-Methyltetrahydropteroyltri-L-glutamate <=> Selenomethionine + Tetrahydropteroyltri-L-glutamate